Methoxamine
Homo sapiens, Comparative Toxicogenomics Database, MeSH D008729

Methoxamine binds to protein:
- ADRA1D (PMID 15493479)

Effects on cell and tissue processes:
- Methoxamine results in increased regulation of blood pressure, in Blood Vessels (PMID 9396365)
